Ortholog: homeobox and leucine zipper protein Homez
KEGG ortholog K24883
Symbol: HOMEZ

Functional classification
KEGG Orthology (KO) > Brite Hierarchies > Protein families: genetic information processing > Transcription factors
Transcription factors > Eukaryotic type > Helix-turn-helix > Homeo domain ZF

Genes in model organisms
Homo sapiens (human): HOMEZ
Mus musculus (house mouse): Homez
Rattus norvegicus (rat): Homez
Danio rerio (zebrafish): homeza, homezb

References
Bayarsaihan D et al. Homez, a homeobox leucine zipper gene specific to the vertebrate lineage. Proc Natl Acad Sci U S A 100:10358-63 (2003) PMID:12925734
